Relations of Homo sapiens PLCB4 in HumanCyc, through Pathway Commons
The pairs below are inferred automatically from reactions and complexes. Any citations are for those, not for the pair itself.

PLCB4 catalyses a step that follows the step catalysed by INPP5B [PMID 1644792, 1718960, 2167438, 7607669, 7612006, 7633416 and 21 more]; INPP5E [PMID 1644792, 2167438, 7607669, 7612006, 7633416, 7721860 and 20 more]; INPP5F [PMID 11274189]; INPP5J [PMID 10593988]; INPP5K [PMID 10753883]; OCRL [PMID 1644792, 2167438, 7607669, 7612006, 7633416, 7721860 and 20 more]; SYNJ1 [PMID 1644792, 2167438, 7607669, 7612006, 7633416, 7721860 and 21 more]; SYNJ2 [PMID 1644792, 2167438, 7607669, 7612006, 7633416, 7721860 and 21 more]; TPTE2.
PLCB4 catalyses a step that precedes the step catalysed by AGK; CEPT1 [PMID 1644792, 2167438, 7607669, 7612006, 7633416, 7789993 and 17 more]; DAGLA [PMID 1333955, 1644792, 2550068, 2841328, 7890667, 8407970 and 15 more]; DAGLB [PMID 1333955, 1644792, 2550068, 2841328, 7890667, 8407970 and 15 more]; DGAT1 [PMID 1644792, 2167438, 7607669, 7612006, 7633416, 7789993 and 17 more]; DGAT2 [PMID 1644792, 2167438, 7607669, 7612006, 7633416, 7789993 and 17 more]; DGKA [PMID 1333955, 1644792, 2167438, 2175712, 2550068, 2841328 and 32 more]; DGKB [PMID 1333955, 1644792, 2167438, 2175712, 2550068, 2841328 and 32 more]; DGKD [PMID 1333955, 1644792, 2167438, 2175712, 2550068, 2841328 and 32 more]; DGKE [PMID 1333955, 1644792, 2175712, 2550068, 2841328, 7890667 and 16 more]; DGKG [PMID 1333955, 1644792, 2167438, 2175712, 2550068, 2841328 and 32 more]; DGKH [PMID 1333955, 1644792, 2167438, 2175712, 2550068, 2841328 and 32 more]; DGKI [PMID 1333955, 1644792, 2167438, 2175712, 2550068, 2841328 and 32 more]; DGKK [PMID 1333955, 1644792, 2175712, 2550068, 2841328, 7890667 and 16 more]; DGKQ [PMID 1333955, 1644792, 2167438, 2175712, 2550068, 2841328 and 32 more]; DGKZ [PMID 1333955, 1644792, 2167438, 2175712, 2550068, 2841328 and 32 more]; INPP1 [PMID 1644792, 2167438, 2906139, 7607669, 7612006, 7633416 and 18 more]; INPP5F; LIPE [PMID 8812477]; MOGAT1; MOGAT3; SELENOI [PMID 1644792, 2167438, 7607669, 7612006, 7633416, 7789993 and 17 more].
PLCB4 controls consumption of 1-phosphatidyl-1D-myo-inositol 4-phosphate.
PLCB4 controls production of 1D-myo-inositol 1,4-bisphosphate(4-) [PMID 1644792, 2167438, 7607669, 7612006, 7633416, 7789993 and 16 more].